MNXR113495: alcohol dehydrogenase [NAD(P)+]

Reaction: NADH + H(+) + (R)-(+)-citronellal = (R)-(+)-citronellol + NAD(+)
Mass and charge balanced.
Compounds:
- NADH (MNXM10; chebi:57945), C21H27N7O14P2, charge -2, SMILES NC(=O)C1=CN([C@@H]2O[C@H](COP(=O)([O-])OP(=O)([O-])OC[C@H]3O[C@@H](N4C=NC5=C4N=CN=C5N)[C@H](O)[C@@H]3O)[C@@H](O)[C@H]2O)C=CC1
- H(+) (MNXM1; mnx:PROTON), H, charge 1, SMILES [H+]
- (R)-(+)-citronellal (MNXM5387; chebi:299), C10H18O, charge 0, SMILES CC(C)=CCC[C@@H](C)CC=O
- (R)-(+)-citronellol (MNXM1370708; chebi:10360), C10H20O, charge 0, SMILES CC(C)=CCC[C@@H](C)CCO
- NAD(+) (MNXM8; chebi:57540), C21H26N7O14P2, charge -1, SMILES NC(=O)C1=CC=C[N+]([C@@H]2O[C@H](COP(=O)([O-])OP(=O)([O-])OC[C@H]3O[C@@H](N4C=NC5=C4N=CN=C5N)[C@H](O)[C@@H]3O)[C@@H](O)[C@H]2O)=C1
EC numbers: 1.1.1.-; 1.1.1.71 (alcohol dehydrogenase [NAD(P)(+)])

The same reaction in each source database:
- KEGG R10125: beta-Citronellol + NAD+ <=> (R)-(+)-Citronellal + NADH + H+
- ModelSEED rxn35926 (alcohol dehydrogenase [NAD(P)+]; ALCOHOL-DEHYDROGENASE-NADP+-RXN.c.metaexp.CPD-12877_CPD-12885_NAD_NADH; alcohol dehydrogenase [NAD(P)]; alcohol:NAD(P)+ oxidoreductase; aldehyde reductase (NADPH/NADH); retinal reductase): NAD + beta-Citronellol = NADH + H+ + (R)-(+)-Citronellal
